Sbf1 (MGI:MGI:1925230)
Organism: Mus musculus
Type: Gene Ontology causal activity model

Annotated activities:
- Sbf1 acts causally upstream of or within regulation of cell growth [PMID 11994405]
- Sbf1 acts causally upstream of or within spermatogenesis (occurs in testis) [PMID 11994405]
- Sbf1 has pseudophosphatase activity [PMID 11994405]